Left side:
- an N-acylsphinganine [N-acylsphinganine]: CHEBI:31488; formula C19H38NO3R, charge 0; SMILES [1*]C(=O)N[C@@H](CO)[C@H](O)CCCCCCCCCCCCCCC
- H2O [water]: CHEBI:15377; formula H2O, charge 0; SMILES O
Right side:
- sphinganine [sphinganine(1+)]: CHEBI:57817; formula C18H40NO2, charge 1; SMILES CCCCCCCCCCCCCCC[C@@H](O)[C@@H]([NH3+])CO
- a fatty acid [fatty acid anion]: CHEBI:28868; formula CO2R, charge -1; SMILES *C(=O)[O-]
Reaction SMILES (left to right): [1*]C(=O)N[C@@H](CO)[C@H](O)CCCCCCCCCCCCCCC.[H]O[H]>>CCCCCCCCCCCCCCC[C@@H](O)[C@@H]([NH3+])CO.*C(=O)[O-]
Status: approved, chemically balanced.

Enzymes curated in Swiss-Prot (9 proteins, 5 organisms):
- Homo sapiens (Human): ACER2, Alkaline ceramidase 2 (Q5QJU3; physiological direction left-to-right; experimental; PMID:20207939, PMID:20628055); ACER1, Alkaline ceramidase 1 (Q8TDN7; physiological direction left-to-right; experimental; PMID:20207939, PMID:20628055); ACER3, Alkaline ceramidase 3 (Q9NUN7; physiological direction left-to-right; experimental; PMID:20068046, PMID:20207939)
- Mus musculus (Mouse): Acer1, Alkaline ceramidase 1 (Q8R4X1; physiological direction left-to-right; by similarity); Acer2, Alkaline ceramidase 2 (Q8VD53; physiological direction left-to-right; experimental; PMID:29401619); Acer3, Alkaline ceramidase 3 (Q9D099; physiological direction left-to-right; by similarity)
- Mycobacterium tuberculosis (strain ATCC 25618 / H37Rv): Rv0669c, Neutral ceramidase (O06769; experimental; PMID:20139604)
- Saccharomyces cerevisiae (strain ATCC 204508 / S288c) (Baker's yeast): YDC1, Alkaline ceramidase YDC1 (Q02896; physiological direction right-to-left; experimental; PMID:11694577)
- Danio rerio (Zebrafish) (Brachydanio rerio): acer1, Alkaline ceramidase 1 (Q568I2; physiological direction left-to-right; by similarity)

Literature: PMID:20207939, PMID:11694577, PMID:20139604

These participants make up RHEA:33551: an N-acylsphinganine + H2O = sphinganine + a fatty acid
Specific form of: an N-acyl-sphingoid base + H2O = a sphingoid base + a fatty acid (RHEA:78455)
General form of 7 reaction(s):
- N-tetracosanoylsphinganine + H2O = tetracosanoate + sphinganine (RHEA:33843)
- N-hexanoyl-sphinganine + H2O = hexanoate + sphinganine (RHEA:38887)
- sphinganine + hexadecanoate = N-hexadecanoylsphinganine + H2O (RHEA:43440)
- N-(11Z-eicosenoyl)-sphinganine + H2O = (11Z)-eicosenoate + sphinganine (RHEA:45360)
- N-(9Z-octadecenoyl)-sphinganine + H2O = sphinganine + (9Z)-octadecenoate (RHEA:45372)
- N-(5Z,8Z,11Z,14Z-eicosatetraenoyl)-sphinganine + H2O = sphinganine + (5Z,8Z,11Z,14Z)-eicosatetraenoate (RHEA:45376)
- N-(dodecanoyl)-sphinganine + H2O = dodecanoate + sphinganine (RHEA:45448)
